A compound

[Properties]
* Formula: C24H30O11
* Exact mass: 494.1788
* Mol weight: 494.4884

[Classification]
* Lipids > PR  Prenol lipids > PR01 Isoprenoids > PR0102 C10 isoprenoids (monoterpenes) > PR010207 Iridoid, 10-alkyliridoid and secoiridoid monoterpenoids
* Phytochemical compounds > Terpenoids > Monoterpenoids (C10) > Iridoids
* Glycosides > O-glycosides > Iridoid glycosides

Name of this compound: Harpagoside
KEGG compound C09783

[Cross-references]
* CAS: 19210-12-9
* PubChem: 11971
* ChEBI: 5625
* LIPIDMAPS: LMPR0102070010
* KNApSAcK: C00003083
* 3DMET: B03280
* NIKKAJI: J16.076H
